Reaction: H+ + NADPH + 2,4,6-Trinitrotoluene <-> NADP+ + Reduced 2,4,6-trinitrotoluene (SABIO-RK)
MetaNetX Reaction: MNXR133215

Bacillus subtilis: NADPH dehydrogenase (EC 1.6.99.1), namA (P54550). Source: Structural and functional impairment of an Old Yellow Enzyme homologue upon affinity tag incorporation (PMID 15249051).
  - NADPH + H+ + 2,4,6-Trinitrotoluene => NADP+ + Reduced 2,4,6-trinitrotoluene; recombinant; pH 7.5, 25 °C; kcat 0.53 s^-1, Km(2,4,6-Trinitrotoluene) 0.000123 M, concentration(NADPH) 0.0001 M, kcat/Km(2,4,6-Trinitrotoluene) 4300 M^-1 s^-1, concentration(unknown compound) 1.03e-07 M